Thiamine diphosphate biosynthesis in Saccharolobus islandicus (strain M.16.27) (Sulfolobus islandicus)

Class: Cofactor biosynthesis

Member: Thiamine thiazole synthase, gene thi4 (M1627_1786), UniProt C3N6N6, EC 2.4.2.59
  hydrogen sulfide + glycine + NAD(+) = ADP-5-ethyl-4-methylthiazole-2-carboxylate + nicotinamide + 3 H2O + H(+) [RHEA:55704]
  Cofactors: Fe(2+)
  Function: Involved in the biosynthesis of the thiazole moiety of thiamine. Catalyzes the conversion of NAD and glycine to adenosine diphosphate 5-(2-hydroxyethyl)-4-methylthiazole-2-carboxylate (ADT), an adenylated thiazole intermediate, using free sulfide as a source of sulfur.
  Evidence for the pathway: by sequence model
Member: Phosphomethylpyrimidine synthase, gene thiC (M1627_1010), UniProt C3N4K5, EC 4.1.99.17
  5-amino-1-(5-phospho-beta-D-ribosyl)imidazole + S-adenosyl-L-methionine = 4-amino-2-methyl-5-(phosphooxymethyl)pyrimidine + CO + 5'-deoxyadenosine + formate + L-methionine + 3 H(+) [RHEA:24840]
  Cofactors: [4Fe-4S] cluster
  Evidence for the pathway: by sequence model
Member: Probable tRNA sulfurtransferase, gene thiI (M1627_1887), UniProt C3MZC6, EC 2.8.1.4
  [ThiI sulfur-carrier protein]-S-sulfanyl-L-cysteine + a uridine in tRNA + 2 reduced [2Fe-2S]-[ferredoxin] + ATP + H(+) = [ThiI sulfur-carrier protein]-L-cysteine + a 4-thiouridine in tRNA + 2 oxidized [2Fe-2S]-[ferredoxin] + AMP + diphosphate [RHEA:24176]
  [ThiS sulfur-carrier protein]-C-terminal Gly-Gly-AMP + S-sulfanyl-L-cysteinyl-[cysteine desulfurase] + AH2 = [ThiS sulfur-carrier protein]-C-terminal-Gly-aminoethanethioate + L-cysteinyl-[cysteine desulfurase] + A + AMP + 2 H(+) [RHEA:43340]
  Location: Cytoplasm
  Function: Catalyzes the ATP-dependent transfer of a sulfur to tRNA to produce 4-thiouridine in position 8 of tRNAs, which functions as a near-UV photosensor. Also catalyzes the transfer of sulfur to the sulfur carrier protein ThiS, forming ThiS-thiocarboxylate. This is a step in the synthesis of thiazole, in the thiamine biosynthesis pathway. The sulfur is donated as persulfide by IscS.
  Evidence for the pathway: by sequence model
